Reaction: H2O + UDP-N-acetylmuramoyl-L-alanyl-D-glutamyl-L-lysyl-D-alanyl-D-alanine <-> D-Alanine + UDP-N-acetylmuramoyl-L-alanyl-D-glutamyl-L-lysyl-D-alanine (SABIO-RK)
Pathways: Peptidoglycan biosynthesis
KEGG Reaction: R04611